MONOGENIC AUTOINFLAMMATORY DISEASES: DISORDERS OF AMPLIFIED DANGER SENSING AND CYTOKINE DYSREGULATION
MONOGENIC AUTOINFLAMMATORY DISEASES: DISORDERS OF AMPLIFIED DANGER SENSING AND CYTOKINE DYSREGULATION. Gina A. Montealegre Sanchez, et al. Rheum Dis Clin North Am. ;39(4):701-734. PMC3888876, F2

A. Cryopyrinopathies (CAPS). Unlike wild-type NLRP3, mutated NLRP3 (which causes CAPS) is constitutively activated and thought to oligomerize and bind to adapter molecules apoptotic speck protein (ASC) and CARDINAL to form an active catalytic complex with two pro–caspase-1 molecules. Via autocatalysis, this complex generates active caspase-1, which cleaves inactive pro–interleukin(IL)-1β into its active form, IL-1β. B. Familial Mediterranean fever (FMF). (b.1). Wild-type pyrin can inhibit inflammasome activation by direct binding to caspase-1. Mutated pyrin cannot exert its inhibitory effect on the inflammasome, leading to unopposed inflammasome activation. (b.2) Wild-type pyrin can also interact directly with ASC forming the “pyrin inflammasome”, which is activated in the presence of FMF-causing mutations. C. Tumor necrosis factor (TNF) receptor-associated periodic syndrome (TRAPS). TNFR1 molecules are transported from endoplasmic reticulum (ER) to the Golgi and then to the cell surface. Wild type TNFR1 complexes are bound to extracellular TNF, leading to NF-κB activation. Receptor cleavage from the cell surface abrogates receptor signaling and the soluble receptor can buffer soluble TNF. Mutated TNFR1 (which causes TRAPS) is misfolded and cannot be transported to the cell surface. Misfolded TNFR1 is sequestered in the ER, where it may lead to abnormal signaling through increased mitochondrial reactive oxygen species (ROS) production. D. Hyperimmunoglobulinemia D with periodic fever syndrome (HIDS). Mevalonate kinase, a critical enzyme in the biosynthesis of sterol and non-sterol isoprenoids, catalyzes the conversion of mevalonate to mevalonate phosphate. In HIDS, activity of this enzyme is reduced, resulting in a decreased concentration of mevalonate phosphate, geranylgeranyl pyrophosphate (GGPP) and farnesyl pyrophosphate (FPP), leading to decreased activity of geranylgeranyltransferase and impaired geranylgeranylation of a number of proteins. Through an unknown mechanism, the reduced geranylgeranylation would lead to an increased pro-caspase-1 activation and consequent caspase-1 activation with resulting overproduction of IL-1 β. E. Deficiency of the interleukin-1 receptor antagonist (DIRA). Deficiency of IL-1Ra leads to unopposed IL-1α and IL-1β signaling. F. Chronic atypical neutrophilic dermatosis with lipodystrophy and elevated temperature syndrome (CANDLE). Proteasomes are an ATP dependent protein degradation system that targets intracellular polyubiquitinated proteins derived from self structures or foreign structures for proteolytic destruction. Patients who are homozygous for PSMB8 mutations show various assembly defects, with impaired proteolytic activity which is proposed to lead to an increase in, i.e polyubliquitylation of defective ribosomal products (DRiPs) which might umulate in tissues from these patients and induce an increased inflammatory response. Serum cytokine analysis in CANDLE and gene expression profiling identified the IFN signaling pathway as the most differentially regulated cytokine pathway. G. CARD14 mediated psoriasis (CAMPS). Mutated CARD14 protein is mainly expressed in keratinocytes and leads to NF-κB activation and increased chemokine production. H. Deficiency of the interleukin-36 receptor antagonist (DITRA). Deficiency of IL-36Ra in the keratinocyte leads to unopposed IL-36 signaling. I. Pyogenic sterile arthritis, pyoderma gangrenosum and acne (PAPA). Wild-type PSTPIP1, a regulatory molecule of the NLRP3 inflammasome, binds to pyrin. Mutated PSTPIP1 is proposed to not dissociate from its binding to pyrin, leading to uninhibited inflammasome and “pyrin inflammasome” activities.ASC (apoptotic speck protein); BCL10 (B-cell lymphoma/leukemia 10); CARD14 (caspase recruitment domain-containing protein 14); DAMPs (damage associated molecular patterns); IFN (interferon); IL-1β (interleukin-1β); IL-1 α/β (interleukin-1α/β); IL-1Ra (interleukin-1 receptor antagonist); IL-6 (interleukin-6); IL-36 (interleukin-36); IL36Ra (interleukin-36 receptor antagonist); IFNγ- inducible protein 10 (IP-10); JAK1 (Janus kinase 1); JAK2 (Janus kinase 2); MALT1 (mucosa-associated lymphoid tissue lymphoma translocation protein 1); MAPK (mitogen-activated protein kinase); PAMPs (pathogen associated molecular patterns)p-JNK (phosphorylated-JNK); ROS (reactive oxygen species); STAT1 (signal transducer and activator of transcription 1); TNFR (tumor necrosis factor receptor); TNF (tumor necrosis factor); TYK2 (tyrosine kinase 2).

Candidate Homo sapiens genes, from OCR of the figure and alias matching: TYK2, JAK1, JAK2, NLRP3, TNF, CARD14, BCL10, MALT1
